TMEM14A: pathway-derived functional interactions
Reactome functional interaction network. Organism: Homo sapiens.

TMEM14A is acted on by [expression control] RAD21, TFAP2A.